Organism: Homo sapiens

Regulation collected from pathway and interaction resources:
- FOXP3 (Forkhead box protein P3) regulates transcription of [this gene product] [HTRIdb; PMID 20554955]

Intercellular roles and location: intracellular

Target: DMRTA2
Identifier: Q96SC8
Protein name: Doublesex- and mab-3-related transcription factor A2